Relations of Homo sapiens PPIL1 in HumanCyc, through Pathway Commons
Pathway Commons derived these pairs by rule from the database's reactions. Any PMIDs belong to those reactions, and may not test the pair.

PPIL1 controls consumption of peptidylproline (omega=180).
PPIL1 controls production of peptidylproline (omega=0).